MNXR179902: R_Light_rxn_1

Reaction: 14 PMF (MNXM01) [side 1] + 2 H(+) (MNXM1) [side 2] + O2 (MNXM735438) [side 2] + 2 NADPH (MNXM738702) [side 2] = 14 PMF (MNXM01) [side 2] + 2 NADP(+) (MNXM5) [side 2] + 2 H2O (WATER) [side 2]
Mass and charge balanced. Transport between compartments.
Compounds:
- PMF (MNXM01; mnx:PMF), H, charge 1, SMILES [H+]
- H(+) (MNXM1; mnx:PROTON), H, charge 1, SMILES [H+]
- O2 (MNXM735438; chebi:15379), O2, charge 0, SMILES O=O
- NADPH (MNXM738702; chebi:57783), C21H26N7O17P3, charge -4, SMILES NC(=O)C1=CN([C@@H]2O[C@H](COP(=O)([O-])OP(=O)([O-])OC[C@H]3O[C@@H](N4C=NC5=C4N=CN=C5N)[C@H](OP(=O)([O-])[O-])[C@@H]3O)[C@@H](O)[C@H]2O)C=CC1
- NADP(+) (MNXM5; chebi:58349), C21H25N7O17P3, charge -3, SMILES NC(=O)C1=CC=C[N+]([C@@H]2O[C@H](COP(=O)([O-])OP(=O)([O-])OC[C@H]3O[C@@H](N4C=NC5=C4N=CN=C5N)[C@H](OP(=O)([O-])[O-])[C@@H]3O)[C@@H](O)[C@H]2O)=C1
- H2O (WATER; mnx:WATER), H2O, charge 0, SMILES [H]O[H]

The same reaction in each source database:
- ModelSEED rxn31584 (R_Light_rxn_1): 2 H2O [inside] + 2 NADP [inside] + 12 H+ [inside] = 2 NADPH [inside] + O2 [inside] + 14 H+ [outside]
